Caption: Proposed model of the proanthocyanidin biosynthesis pathway in cranberry bean seed coats. The proposed biosynthetic genes are based on information that is available for Arabidopsis and M. truncatula [, , –]. Structures corresponding to underlined anthocyanins, flavan-3-ols, and proanthocyanidins are based on HPLC-MS metabolite data described by Chen et al. [, ]. Gene abbreviations include: ANR, ANTHOCYANIDIN REDUCTASE; ANS, ANTHOCYANIDIN SYNTHASE; AGT, URIDINE DIPHOSPHATE-GLUCOSE: ANTHOCYANIDIN 3-O-GLUCOSYLTRANSFERASE; CHS, CHALCONE SYNTHASE; CHI, CHALCONE ISOMERASE; C4H, CINNAMATE 4-HYDROXYLASE; 4CL, 4-COUMAROYL:COENZYME A LIGASE; DFR, DIHYDROFLAVONOL 4-REDUCTASE; F3′H, FLAVONOID 3′-HYDROXYLASE; F3H, FLAVANONE 3-HYDROXYLASE; LAR, LEUCOANTHOCYANIDIN REDUCTASE; PAL, PHENYLALANINE AMMONIA LYASE
Paper: Proanthocyanidin accumulation and transcriptional responses in the seed coat of cranberry beans (Phaseolus vulgaris L.) with different susceptibility to postharvest darkening. José A. Freixas Coutin, et al. BMC Plant Biol. 2017;17:89. PMC5445279, F1
Pathway figure: Proposed model of the proanthocyanidin biosynthesis pathway in cranberry bean seed coats
